MNXR151020: diphthine methyl ester synthase

Reaction: 4 S-adenosyl-L-homocysteine (MNXM1102167) + 3 H(+) (MNXM1) + diphthine methyl ester residue (MNXM728690) = 4 S-adenosyl-L-methionine (MNXM1363767) + 2-[(3S)-amino-3-carboxypropyl]-L-histidine residue (MNXM728559)
Mass and charge balanced.
Compounds:
- S-adenosyl-L-homocysteine (MNXM1102167; chebi:57856), C14H20N6O5S, charge 0, SMILES NC1=NC=NC2=C1N=CN2[C@@H]1O[C@H](CSCC[C@H]([NH3+])C(=O)[O-])[C@@H](O)[C@H]1O
- H(+) (MNXM1; mnx:PROTON), H, charge 1, SMILES [H+]
- diphthine methyl ester residue (MNXM728690; chebi:79005), C14H23N4O3*2, charge 1, SMILES [*]N[C@@H](CC1=CNC(CC[C@@H](C(=O)OC)[N+](C)(C)C)=N1)C([*])=O
- S-adenosyl-L-methionine (MNXM1363767; chebi:59789), C15H23N6O5S, charge 1, SMILES C[S+](CC[C@H]([NH3+])C(=O)[O-])C[C@H]1O[C@@H](N2C=NC3=C2N=CN=C3N)[C@H](O)[C@@H]1O
- 2-[(3S)-amino-3-carboxypropyl]-L-histidine residue (MNXM728559; chebi:73995), C10H14N4O3*2, charge 0, SMILES [*]N[C@@H](CC1=CN=C(CC[C@H]([NH3+])C(=O)[O-])N1)C([*])=O
EC numbers: 2.1.1.314 (diphthine methyl ester synthase)

The same reaction in each source database:
- MetaCyc RXN-15775: 4 S-adenosyl-L-methionine + a 2-[(3S)-3-amino-3-carboxypropyl]-L-histidine-[translation elongation factor 2] => a diphthine methyl ester-[translation elongation factor 2] + 4 S-adenosyl-L-homocysteine + 3 H+
